KDM4C: pathway-derived functional interactions
Reactome functional interaction network. Organism: Homo sapiens.

- KDM4C is acted on by [expression control] MYC, NFE2, USF2.
- KDM4C is functionally linked, without direction, to [same complex, same reaction, shared input] AR.
- KDM4C is functionally linked, without direction, to [same complex, shared input] H3-3A, H3C1, H3C15, H4C1, PKN1.